Fermentation end products and concentrations in an abridged pathway diagram
The exometabolome of Clostridium thermocellum reveals overflow metabolism at high cellulose loading. Evert K Holwerda, et al. Biotechnol Biofuels. 2014;7:155. PMC4207885, F4

Fermentation end products and concentrations in an abridged pathway diagram. Commonly reported compounds (black), amino acids (red), metabolic intermediates (green) and higher alcohols (blue). Bold arrows represent the main catabolic route.

Possible Homo sapiens genes, matched automatically to the figure's text: PAEP
